Pathway figure: Genetics of coronary artery disease: discovery, biology and clinical translation
Paper: Genetics of coronary artery disease: discovery, biology and clinical translation. Amit V. Khera, et al. Nat Rev Genet. ;18(6):331-344. PMC5935119, Figure 2
Possible Homo sapiens genes, matched automatically to the figure's text: ANGPTL3, LPL, ANGPTL4

Caption: (a). Human genetics data serves as the foundation for ongoing efforts to develop therapies to reduce lipoprotein(a) levels, a causal risk factor for coronary artery disease. a | The selection of lipoprotein(a) as a therapeutic target was supported by a 2009 genome-wide association study comparing 1,145 CAD cases to 3,352 controls, noting a robust association between variants near the LPA gene, levels of circulating lipoprotein(a), and risk of coronary artery disease.b | A dose-response relationship was noted, such that a given variant’s impact on circulating lipoprotein(a) levels was predictive of the association with CAD (Reproduced with permission from REF ) c | In order to anticipate the full spectrum of phenotypic consequences of lipoprotein(a) reduction, a phenome-wide association study was performed among participants of the UK Biobank. A genetically-mediated one standard deviation decrease in levels of lipoprotein(a) was associated with a reduced risk of six distinct diseases (Reproduced with permission from REF ). d | An antisense oligonucleotide targeting hepatic production of lipoprotein(a) was associated with a >80% decrease in circulating levels, providing proof-of-principle that targeting this causal pathway in a highly specific fashion (Reproduced with permission from REF ).
